Evans Blue
Rattus norvegicus, Comparative Toxicogenomics Database, MeSH D005070

Effects on cell and tissue processes:
- [tributyltin affects import into cell] which results in increased uptake of Evans Blue, in Testis (PMID 28707438)
